A compound

[Properties]
  Formula: C13H23N3O8R2

[Reactions]
  UDP-alpha-D-galactose + Procollagen 5-hydroxy-L-lysine <=> UDP + this compound (R03380, EC 2.4.1.50)
  UDP-glucose + this compound <=> UDP + 1,2-D-Glucosyl-5-D-(galactosyloxy)-L-lysine-procollagen (R04491, EC 2.4.1.66)

[Pathways]
  Lysine degradation (map00310)
  Metabolic pathways (map01100)

The compound described above: 5-(D-Galactosyloxy)-L-lysine-procollagen
KEGG compound C04487
Also called: Procollagen 5-(D-galactosyl)-L-lysine; Procollagen 5-(D-galactosyloxy)-L-lysine; Procollagen beta-D-galactosyl-L-hydroxylysine

[Comment]
  Generic compound in reaction hierarchy

[Cross-references]
  PubChem: 7106
